Potassium signal transduction in plants under K+ starvation
Potassium Deficiency and Hormone Signalling in Plants. Shefali Mishra, et al. Plant Cell Environ. 2025 Sep 18;49(6). PMC13136557, F2

Potassium signal transduction in plants under K+ starvation. K+ deficiency in plants is sensed by KSN, leading to hyperpolarisation of the membrane. It further leads to activation of the Ca2+ channel, resulting in increased Ca2+ concentration in the cytoplasm. Low K+ also leads to ROS accumulation via RIC, activating the Ca2+ channels. These Ca2+ bursts activate SGN1/3 via phosphorylation and CIF peptides. This induces RBOHs peroxidases responsible for ROS generation. RBOHD/F‐induced ROS is involved in Casparian strip formation and suberin deposition, while ROS produced via RBOHC/D is responsible for HAK5 upregulation. In addition, ROS facilitates RICR, leading to an increase in cytosolic Ca2+. This spike in ([Ca2+]cyt) generates Ca2+ signatures, further activating CBL‐CIPKs complexes. At the plasma membrane, AKT1, AKT2 and HAK5 are activated via (CBL1/9‐CIPK23), (CBL4‐CIPK6) and (CBL1/9‐CIPK1/9/23) complexes, respectively. Activation of AKTs and HAKs is responsible for increasing the K+ uptake. AKT1 also interacts with KC1 to limit the K+ leakage from the roots. This expression of AKT1 and HAK5 is also enhanced by the binding of WRKY6 and MYB77 to their respective promoter. Simultaneously, TPCs and TPKs, the transporters present in the tonoplast, are also activated via CIPK3/9/23/26, thus participating in K+ efflux. These CBLs‐CIPKs complexes inhibit the TORC pathway via phosphorylation. Under higher K+ conditions, TORC reciprocally inhibits the CBL‐CIPKs‐dependent K+ deficiency response. Furthermore, phosphatases and PA are involved in maintaining the K+ homoeostasis in the cell. Under normal conditions, AIP1 and PP2C1 negatively regulate AKT1 and CIPK9, respectively. In addition, another transcription factor, ARF2, negatively regulates the HAK5 expression. Apart from these, other transporters, including KUP7, SKOR and NRT, are involved in loading K+ into the xylem tissue, which is then unloaded into leaf tissue for further root‐shoot‐translocation of K+ in plants. (Potassium, K+; K+ SENSING NICHE, KSN; Calcium, Ca2+; Reactive Oxygen Species, ROS; SCHENGEN1/3, SGN1/3; RARE INDUCIBLE COLD, RIC; RESPIRATORY BURST OXIDASE HOMOLOGUE, RBOH; CASPARIAN STRIP INTEGRITY FACTOR, CIF; ROS INDUCED Ca2+ RELEASE, RICR; CALCINEURIN B‐LIKE PROTEINS, CBLs; CBL‐INTERACTING PROTEIN KINASES, CIPKs; ARABIDOPSIS K+ TRANSPORTER, AKT1; HIGH‐AFFINITY K+ TRANSPORTER 5, HAK5; K+ CHANNEL 1, KC1; STELAR K+ OUTWARD RECTIFIER, SKOR; TANDEM PORE K+ CHANNEL, TPK; TWO PORE CHANNEL, TPC; NITRATE TRANSPORTER, NRT; K+‐UPTAKE PERMEASE, KUP; MYELOBLASTOSIS ONCOGENE Transcription Factor, MYB; AUXIN RESPONSE FACTOR 2, ARF2; LETHAL WITH SEC THIRTEEN 8, LST8; TARGET OF RAPAMYCIN COMPLEX, TOR; REGULATORY ASSOCIATED PROTEIN OF TOR, RAPTOR; Cytosolic Ca2+ ([Ca2+]cyt). [Color figure can be viewed at wileyonlinelibrary.com]

Candidate Homo sapiens genes, from OCR of the figure and alias matching: RIC3
